MYC+CCND1+PPARD complex

Organism: Homo sapiens

Subunits
Myc proto-oncogene protein (MYC, UniProt P01106). Transcription factor that binds DNA in a non-specific manner, yet also specifically recognizes the core sequence 5'-CAC[GA]TG-3'. Activates the transcription of growth-related genes.
G1/S-specific cyclin-D1 (CCND1, UniProt P24385). Regulatory component of the cyclin D1-CDK4 (DC) complex that phosphorylates and inhibits members of the retinoblastoma (RB) protein family including RB1 and regulates the cell-cycle during G(1)/S transition. Phosphorylation of RB1 allows dissociation of the transcription factor E2F from the RB/E2F complex and the subsequent transcription of E2F target genes which are responsible for the progression through the G(1) phase. Hypophosphorylates RB1 in early G(1) phase. Cyclin D-CDK4 complexes are major integrators of various mitogenenic and antimitogenic signals. Also substrate for SMAD3, phosphorylating SMAD3 in a cell-cycle-dependent manner and repressing its transcriptional activity. Component of the ternary complex, cyclin D1/CDK4/CDKN1B, required for nuclear translocation and activity of the cyclin D-CDK4 complex. Exhibits transcriptional corepressor activity with INSM1 on the NEUROD1 and INS promoters in a cell cycle-independent manner.
Peroxisome proliferator-activated receptor delta (PPARD, UniProt Q03181). Ligand-activated transcription factor. Receptor that binds peroxisome proliferators such as hypolipidemic drugs and fatty acids. Has a preference for poly-unsaturated fatty acids, such as gamma-linoleic acid and eicosapentanoic acid. Once activated by a ligand, the receptor binds to promoter elements of target genes. Regulates the peroxisomal beta-oxidation pathway of fatty acids. Functions as transcription activator for the acyl-CoA oxidase gene. Decreases expression of NPC1L1 once activated by a ligand

Reactions it takes part in
CTBP1+CREBBP+HNF1A+TLE1 complex + CTBP1+CREBBP+HNF1A+TLE1+CTNNB1+SMAD4 complex => MYC+CCND1+PPARD complex